Reaction: a [3-methylcrotonoyl-CoA-carboxylase]-L-lysine (MNXM1089653) + biotin (MNXM304) + ATP (MNXM3) = diphosphate (MNXM11) + N(6)-biotinyl-L-lysine residue (MNXM145588) + H(+) (MNXM1) + AMP (MNXM728294)
Mass and charge balanced.

The same reaction in each source database:
- MetaCyc: a [3-methylcrotonoyl-CoA-carboxylase]-L-lysine + biotin + ATP => a [methylcrotonoyl-CoA carboxylase]-biotin-N6-L-lysine + diphosphate + AMP + H+

Names: biotin--[methylcrotonoyl-CoA-carboxylase] ligase
EC numbers: 6.3.4.11 (biotin--[methylcrotonoyl-CoA-carboxylase] ligase)
Source identifiers: MetaCyc 6.3.4.11-RXN
MetaNetX MNXR148836
